An enzyme

[Reaction]
  thiocyanate + 2 ferricytochrome c + H2O = cyanate + sulfur + 2 ferrocytochrome c + 2 H+

[Reactions in KEGG]
  Thiocyanate + 2 Ferricytochrome c + H2O <=> Cyanate + Sulfur + 2 Ferrocytochrome c + H+ (R12631)

[Substrates]
  thiocyanate; ferricytochrome c; H2O

[Products]
  cyanate; sulfur; ferrocytochrome c; H+

Name of this enzyme: thiocyanate desulfurase
EC 1.8.2.7
Class: Oxidoreductases > Acting on a sulfur group of donors > With a cytochrome as acceptor
Systematic name: thiocyanate:cytochrome c oxidoreductase (cyanate and sulfur-forming)
Also called: TcDH; thiocyanate dehydrogenase

[Comment]
  The enzyme, characterized from the haloalkaliphilic sulfur-oxidizing bacterium Thioalkalivibrio paradoxus, contains three copper ions in its active site. It catalyses the direct conversion of thiocyanate into cyanate and elemental sulfur without involvement of molecular oxygen.

[Orthologs]
  thiocyanate desulfurase (tcdH, K24299)

[History]
  EC 1.8.2.7 created 2020

[References]
  Tikhonova TV et al. Trinuclear copper biocatalytic center forms an active site of thiocyanate dehydrogenase. Proc Natl Acad Sci U S A 117:5280-5290 (2020) PMID:32094184
